Curated chemical-gene interactions, Comparative Toxicogenomics Database
Organism: Homo sapiens

Effects on cell and tissue processes:
- the compound results in decreased ATP biosynthetic process, in Epithelial Cells, Cell Line, Tumor (PMID 27255187)
- the compound results in increased cell death, in Epithelial Cells, Cell Line, Tumor (PMID 27255187)
- the compound results in increased reactive oxygen species biosynthetic process, in Human Umbilical Vein Endothelial Cells (PMID 27255187)

Compound: erbium oxide (MeSH C093389)
